Organism: Mus musculus

Receptors in cell-cell communication lists:
- Ar (Androgen receptor): listed by NicheNet v1; predicted

Ligand: Cmtm2b
Protein name: CKLF-like MARVEL transmembrane domain-containing protein 2B